Type: complex
Organism: Homo sapiens

Targets:
[this complex] up-regulates Chromatine_condensation (phenotype) (indirect). PMID 15640247

Regulator: CERF
Identifier: SIGNOR-C340
Members: SMARCA2, CECR2